tetrabromobisphenol A
Sus scrofa, Comparative Toxicogenomics Database, MeSH C020806

Tetrabromobisphenol A results in increased expression of protein:
- BAX, CASP3, CASP9, MLKL, PTEN, RIPK1, RIPK3 (PMID 35665993)
- COL6A1, MAP1LC3B, PLIN1 (PMID 31266599)

Tetrabromobisphenol A results in increased expression of mRNA:
- BAX, CASP3, CASP9, COX7A2L, MLKL, PTEN, RIPK1, RIPK3 (PMID 35665993)
- DROSHA (PMID 31266599)

Tetrabromobisphenol A results in decreased expression of protein:
- AGO2, DICER1, GPER1, XPO5 (PMID 31266599)
- AKT1, BCL2, CASP8, PIK3CG (PMID 35665993)

Tetrabromobisphenol A results in decreased expression of mRNA:
- AKT1, BCL2, CASP8, PIK3CG (PMID 35665993)
- DICER1 (PMID 31266599)

Tetrabromobisphenol A results in decreased activity of protein:
- ATP2A2, ATP2A3 (PMID 17784851)

Interactions in context:
- [tetrabromobisphenol A co-treated with 4-(6-bromo-1,3-benzodioxol-5-yl)-3a,4,5,9b-3H-cyclopenta(c)quinoline] results in decreased expression of AGO2 protein (PMID 31266599)
- Melatonin inhibits the reaction [tetrabromobisphenol A results in increased expression of BAX mRNA] (PMID 35665993)
- Melatonin inhibits the reaction [tetrabromobisphenol A results in increased expression of BAX protein] (PMID 35665993)
- Melatonin inhibits the reaction [tetrabromobisphenol A results in increased expression of CASP3 mRNA] (PMID 35665993)
- Melatonin inhibits the reaction [tetrabromobisphenol A results in increased expression of CASP3 protein] (PMID 35665993)
- Melatonin inhibits the reaction [tetrabromobisphenol A results in decreased expression of CASP8 mRNA] (PMID 35665993)
- Melatonin inhibits the reaction [tetrabromobisphenol A results in decreased expression of CASP8 protein] (PMID 35665993)
- Melatonin inhibits the reaction [tetrabromobisphenol A results in increased expression of CASP9 mRNA] (PMID 35665993)
- Melatonin inhibits the reaction [tetrabromobisphenol A results in increased expression of CASP9 protein] (PMID 35665993)
- 4-(6-bromo-1,3-benzodioxol-5-yl)-3a,4,5,9b-3H-cyclopenta(c)quinoline inhibits the reaction [tetrabromobisphenol A results in increased expression of COL6A1 protein] (PMID 31266599)
- tetrabromobisphenol A inhibits the reaction [4-(6-bromo-1,3-benzodioxol-5-yl)-3a,4,5,9b-3H-cyclopenta(c)quinoline results in decreased expression of COL6A1 protein] (PMID 31266599)
- Melatonin inhibits the reaction [tetrabromobisphenol A results in increased expression of COX7A2L mRNA] (PMID 35665993)
- [4-(6-bromo-1,3-benzodioxol-5-yl)-3a,4,5,9b-3H-cyclopenta(c)quinoline co-treated with tetrabromobisphenol A] results in decreased expression of DICER1 mRNA (PMID 31266599)
- [4-(6-bromo-1,3-benzodioxol-5-yl)-3a,4,5,9b-3H-cyclopenta(c)quinoline co-treated with tetrabromobisphenol A] results in decreased expression of DICER1 protein (PMID 31266599)
- [tetrabromobisphenol A co-treated with 4-(6-bromo-1,3-benzodioxol-5-yl)-3a,4,5,9b-3H-cyclopenta(c)quinoline] results in decreased expression of GPER1 protein (PMID 31266599)
- [4-(6-bromo-1,3-benzodioxol-5-yl)-3a,4,5,9b-3H-cyclopenta(c)quinoline co-treated with tetrabromobisphenol A] results in increased expression of MAP1LC3B protein (PMID 31266599)
- Melatonin inhibits the reaction [tetrabromobisphenol A results in increased expression of MLKL mRNA] (PMID 35665993)
- Melatonin inhibits the reaction [tetrabromobisphenol A results in increased expression of MLKL protein] (PMID 35665993)
- [tetrabromobisphenol A co-treated with 4-(6-bromo-1,3-benzodioxol-5-yl)-3a,4,5,9b-3H-cyclopenta(c)quinoline] results in increased expression of PLIN1 protein (PMID 31266599)
- Melatonin inhibits the reaction [tetrabromobisphenol A results in increased expression of PTEN mRNA] (PMID 35665993)
- Melatonin inhibits the reaction [tetrabromobisphenol A results in increased expression of PTEN protein] (PMID 35665993)
- Melatonin inhibits the reaction [tetrabromobisphenol A results in increased expression of RIPK1 mRNA] (PMID 35665993)
- Melatonin inhibits the reaction [tetrabromobisphenol A results in increased expression of RIPK1 protein] (PMID 35665993)
- Melatonin inhibits the reaction [tetrabromobisphenol A results in increased expression of RIPK3 mRNA] (PMID 35665993)
- Melatonin inhibits the reaction [tetrabromobisphenol A results in increased expression of RIPK3 protein] (PMID 35665993)
- [4-(6-bromo-1,3-benzodioxol-5-yl)-3a,4,5,9b-3H-cyclopenta(c)quinoline co-treated with tetrabromobisphenol A] results in decreased expression of XPO5 mRNA (PMID 31266599)
- [4-(6-bromo-1,3-benzodioxol-5-yl)-3a,4,5,9b-3H-cyclopenta(c)quinoline co-treated with tetrabromobisphenol A] results in decreased expression of XPO5 protein (PMID 31266599)

Effects on cell and tissue processes:
- tetrabromobisphenol A results in increased calcium ion export, in Testis (PMID 31266599)
- [tetrabromobisphenol A results in increased calcium ion export] which results in increased secretion of Calcium, in Testis (PMID 31266599)
- tetrabromobisphenol A results in increased collagen fibril organization, in Testis (PMID 31266599)
- 4-(6-bromo-1,3-benzodioxol-5-yl)-3a,4,5,9b-3H-cyclopenta(c)quinoline inhibits the reaction [[tetrabromobisphenol A results in decreased estradiol secretion] which results in decreased secretion of Estradiol], in Testis (PMID 31266599)
- tetrabromobisphenol A inhibits the reaction [[4-(6-bromo-1,3-benzodioxol-5-yl)-3a,4,5,9b-3H-cyclopenta(c)quinoline results in decreased estradiol secretion] which results in decreased secretion of Estradiol], in Testis (PMID 31266599)
- tetrabromobisphenol A results in decreased estradiol secretion, in Testis (PMID 31266599)
- [tetrabromobisphenol A results in decreased estradiol secretion] which results in decreased secretion of Estradiol, in Testis (PMID 31266599)
- Melatonin inhibits the reaction [tetrabromobisphenol A results in increased positive regulation of apoptotic process], in Testis (PMID 35665993)
- tetrabromobisphenol A results in increased positive regulation of apoptotic process, in Testis (PMID 35665993)
- Melatonin inhibits the reaction [tetrabromobisphenol A results in increased positive regulation of necroptotic process], in Testis (PMID 35665993)
- tetrabromobisphenol A results in increased positive regulation of necroptotic process, in Testis (PMID 35665993)
- Melatonin inhibits the reaction [tetrabromobisphenol A results in increased positive regulation of reactive oxygen species biosynthetic process], in Testis (PMID 35665993)
- tetrabromobisphenol A results in increased positive regulation of reactive oxygen species biosynthetic process, in Testis (PMID 35665993)
